Gluconeogenesis in Beijerinckia indica subsp. indica (strain ATCC 9039 / DSM 1715 / NCIMB 8712)

Class: Carbohydrate biosynthesis

Member: Glucose-6-phosphate isomerase, gene pgi (Bind_2735), UniProt B2IJT2, EC 5.3.1.9
  alpha-D-glucose 6-phosphate = beta-D-fructose 6-phosphate [RHEA:11816]
  Location: Cytoplasm
  Function: Catalyzes the reversible isomerization of glucose-6-phosphate to fructose-6-phosphate.
  Evidence for the pathway: by sequence model
